Organism: Homo sapiens

Subunits
Synaptosomal-associated protein 23 (SNAP23, UniProt O00161). Essential component of the high affinity receptor for the general membrane fusion machinery and an important regulator of transport vesicle docking and fusion.
Syntaxin-2 (STX2, UniProt P32856). Essential for epithelial morphogenesis. May mediate Ca(2+)-regulation of exocytosis acrosomal reaction in sperm.

Enzyme or complex: SNARE complex (STX2, SNAP23)